# sorbose PTS system EIIA component
KEGG ortholog K02812
Symbol: sorF, sorA
EC: 2.7.1.206

[Reactions catalysed]
  Protein N(pi)-phospho-L-histidine + L-Sorbose <=> Protein histidine + Sorbose 1-phosphate (R04076)

[Pathways]
  Fructose and mannose metabolism (map00051)
  Metabolic pathways (map01100)
  Phosphotransferase system (PTS) (map02060)

[Functional classification]
  KEGG Orthology (KO) > Brite Hierarchies > Protein families: signaling and cellular processes > Transporters
  Enzymes > 2. Transferases > 2.7  Transferring phosphorus-containing groups > 2.7.1  Phosphotransferases with an alcohol group as acceptor > 2.7.1.206  protein-Npi-phosphohistidine---L-sorbose phosphotransferase
  Transporters > Phosphotransferase system (PTS) > Enzyme II > Sorbose-specific II component

[Cross-references]
  COG: COG2893
  GO: 0008982
  TC: 4.A.6.1.3 4.A.6.1.26

[References]
  Yebra MJ et al. Genetics of L-sorbose transport and metabolism in Lactobacillus casei. J Bacteriol 182:155-63 (2000) doi:10.1128/JB.182.1.155-163.2000
